Mei4 (MGI:MGI:1922283)
GO-CAM causal activity model. Organism: Mus musculus.

Annotated activities:
- Mei4 acts causally upstream of or within spermatogenesis [PMID 20551173]
- Mei4 acts causally upstream of or within homologous chromosome pairing at meiosis [PMID 20551173]
- Mei4 acts causally upstream of or within oogenesis [PMID 20551173]
- Mei4 has protein binding; input Rec114 [PMID 20551173]
Other statements:
- Mei4 (located in lateral element (part of oocyte)) [PMID 20551173]
- Mei4 (located in lateral element (part of spermatocyte)) [PMID 20551173]